Relations of Homo sapiens PPIAP80 in Comparative Toxicogenomics Database, through Pathway Commons

PPIAP80 is affected by benzo[a]pyrene [PMID 27901495]; tunicamycin [PMID 29453283].